Source: MetaCyc pathway diagram

Processes:
1. (S)-malate <=> fumarate + H2O
   catalysed by: FumD; fumarase (inhibited by ATP [mitochondrial matrix], NAD+ [mitochondrial matrix], meso-tartrate [mitochondrial matrix]); fumarase; fumarate hydratase; FumC; FumE; FumC (inhibited by tungstate, citrate); FumB (inhibited by superoxide); FumA (needs or is activated by a [4Fe-4S] iron-sulfur cluster) (inhibited by 2-hydroxy-3-nitropropionate, Cd2+, Zn2+, superoxide, Ag+, Hg2+)
2. MQH2 + fumarate <=> succinate + MQ
   catalysed by: FRD (FrdA, FrdD, FrdC, FrdB) (needs or is activated by a [3Fe-4S] iron-sulfur cluster [plasma membrane], a [2Fe-2S] iron-sulfur cluster [plasma membrane], a [4Fe-4S] iron-sulfur cluster [plasma membrane], FAD [plasma membrane]) (inhibited by 2-n-heptyl-4-hydroxyquinoline-N-oxide [plasma membrane], oxaloacetate [plasma membrane], pentachlorophenol [plasma membrane], malonate [plasma membrane], a ubiquinol analogue [plasma membrane], a 2-alkyl-dinitrophenol derivative [plasma membrane]); fumarate reductase; fumarate reductase (FrdC, FrdB, FrdA)
3. propanoyl-CoA + succinate <=> succinyl-CoA + propanoate
   catalysed by: propionyl-CoA:succinate CoA transferase; propionyl-CoA:succinate CoA transferase [mitochondrial matrix]; succinyl-CoA:acetate CoA-transferase [mitochondrion]; ScpC
4. succinyl-CoA <=> (R)-methylmalonyl-CoA
   catalysed by: methylmalonyl-CoA mutase [mitochondrion]; methylmalonyl-CoA mutase; methylmalonyl-CoA mutase (methylmalonyl-CoA mutase large subunit, methylmalonyl-CoA mutase small subunit); methylmalonyl-CoA mutase (methylmalonyl-CoA mutase β subunit, methylmalonyl-CoA mutase α subunit); MCM; methylmalonyl-CoA mutase (MutA, MutB); McmA; ScpA (needs or is activated by adenosylcobalamin) (inhibited by Mn2+, Zn2+)
5. (R)-methylmalonyl-CoA <=> (S)-methylmalonyl-CoA
   catalysed by: Epi; methylmalonyl-CoA epimerase; methylmalonyl CoA epimerase; methylmalonyl-CoA epimerase [mitochondrial matrix]; DL-methylmalonyl-CoA racemase (needs or is activated by Mn2+, Fe2+, succinyl-CoA, Co2+) (inhibited by octanoyl-CoA, Cd2+, acetyl-CoA, Zn2+, propanoyl-CoA, coenzyme A, EDTA, Cu2+, glutaryl-CoA, malonyl-CoA, butanoyl-CoA)
6. glu <=> (2S, 3S)-3-methylaspartate
   catalysed by: glutamate mutase (MamA, MamB); glutamate mutase (MamA, glutamate mutase ε subunit) (inhibited by hydrazine); glutamate mutase (GlmE, GlmS)
7. (2S, 3S)-3-methylaspartate <=> mesaconate + ammonium
   catalysed by: Mal; 3-methylaspartase
8. mesaconate + H2O <=> (S)-citramalate
   catalysed by: citramalate hydrolyase (component I, component II) (inhibited by L-tartrate, (R)-malate, succinate)
9. (S)-citramalate <=> acetate + pyruvate
   catalysed by: citramalate lyase, active form (subunit of citramalyl-S-ACP lyase, subunit of citramalate lyase ACP, subunit of citramalate-ACP transferase)
10. pyruvate + (S)-methylmalonyl-CoA <=> oxaloacetate + propanoyl-CoA
   catalysed by: methylmalonyl-CoA carboxyltransferase (18840, MmdA, methylmalonyl-CoA carboxyltransferase 5S subunit)
11. H+ + NADH + oxaloacetate <=> (S)-malate + NAD+
   catalysed by: malate dehydrogenase (NAD) [chloroplast]; malate dehydrogenase; Mdh; mitochondrial malate dehydrogenase [mitochondrial matrix]; malate dehydrogenase (NAD); cytosolic malate dehydrogenase; malate dehydrogenase [mitochondrion]

Pathway name: L-glutamate degradation VIII (to propanoate)

Identifier: PWY-5088
